Variant: ITGA6 mutation
KEGG variant 3655v1, Homo sapiens
Type: Loss of function
Gene: ITGA6  integrin alpha-6 isoform 6 precursor

Variations:
* mutations; OmimVar: 147556

Networks:
* Cytoskeleton in muscle cells (nt06539)
* Integrin signaling (nt06548)

Diseases:
* Epidermolysis bullosa, junctional (H00586)

References:
* Has C et al. Consensus reclassification of inherited epidermolysis bullosa and other disorders with skin fragility. Br J Dermatol 183:614-627 (2020) doi:10.1111/bjd.18921
* Bardhan A et al. Epidermolysis bullosa. Nat Rev Dis Primers 6:78 (2020) doi:10.1038/s41572-020-0210-0
